MTMR4 (Homo sapiens): relations recorded in HumanCyc
These relations were computed from reaction records, so a cited paper may support only one of the underlying steps.

MTMR4 catalyses a step that precedes the step catalysed by SELENOO [PMID 30270044]; TPST1 [PMID 9501187]; TPST2.